Reaction: 3-methylbutanoyl-CoA + 3-decanoyl-4-(3-methylbutanoyl)sucrose = 3-decanoyl-3',4-di(3-methylbutanoyl)sucrose + CoA
Mass and charge balanced.
Compounds:
- 3-methylbutanoyl-CoA (MNXM1363975; chebi:57345), C26H40N7O17P3S, charge -4, SMILES CC(C)CC(=O)SCCNC(=O)CCNC(=O)[C@H](O)C(C)(C)COP(=O)([O-])OP(=O)([O-])OC[C@H]1O[C@@H](N2C=NC3=C2N=CN=C3N)[C@H](O)[C@@H]1OP(=O)([O-])[O-]
- 3-decanoyl-4-(3-methylbutanoyl)sucrose (MNXM683054; metacycM:CPD-19026), C27H48O13, charge 0, SMILES CCCCCCCCCC(=O)O[C@@H]1[C@@H](O)[C@@H](O[C@]2(CO)O[C@H](CO)[C@@H](O)[C@@H]2O)O[C@H](CO)[C@H]1OC(=O)CC(C)C
- 3-decanoyl-3',4-di(3-methylbutanoyl)sucrose (MNXM683055; metacycM:CPD-19055), C32H56O14, charge 0, SMILES CCCCCCCCCC(=O)O[C@@H]1[C@@H](O)[C@@H](O[C@]2(CO)O[C@H](CO)[C@@H](O)[C@@H]2OC(=O)CC(C)C)O[C@H](CO)[C@H]1OC(=O)CC(C)C
- CoA (MNXM727276; chebi:57287), C21H32N7O16P3S, charge -4, SMILES CC(C)(COP(=O)([O-])OP(=O)([O-])OC[C@H]1O[C@@H](N2C=NC3=C2N=CN=C3N)[C@H](O)[C@@H]1OP(=O)([O-])[O-])[C@@H](O)C(=O)NCCC(=O)NCCS

The same reaction in each source database:
- MetaCyc: 3-decanoyl-4-(3-methylbutanoyl)sucrose + 3-methylbutanoyl-CoA => 3-decanoyl-3',4-di(3-methylbutanoyl)sucrose + coenzyme A

Names: sucrose-3-decanoyl-4-isovalroyl-3'isovaleryoyltranferase
EC numbers: 2.3.1
Source identifiers: MetaCyc RXN18C3-39
MetaNetX MNXR165306
